Relations of Homo sapiens galactose-1-phosphate in Comparative Toxicogenomics Database, through Pathway Commons

galactose-1-phosphate is produced from Galactose.